Organism: Bos taurus

Pathways
De Novo Triacylglycerol Biosynthesis TG(16:1(9Z)/16:1(9Z)/18:3(6Z,9Z,12Z)) (SMP0074227); De Novo Triacylglycerol Biosynthesis TG(16:1(9Z)/16:1(9Z)/18:3(9Z,12Z,15Z)) (SMP0074228); De Novo Triacylglycerol Biosynthesis TG(16:1(9Z)/16:1(9Z)/18:4(6Z,9Z,12Z,15Z)) (SMP0074229); De Novo Triacylglycerol Biosynthesis TG(16:1(9Z)/16:1(9Z)/20:0) (SMP0074230); De Novo Triacylglycerol Biosynthesis TG(16:1(9Z)/16:1(9Z)/20:1(11Z)) (SMP0074231); De Novo Triacylglycerol Biosynthesis TG(16:1(9Z)/16:1(9Z)/20:2(11Z,14Z)) (SMP0074232); De Novo Triacylglycerol Biosynthesis TG(16:1(9Z)/16:1(9Z)/20:3(5Z,8Z,11Z)) (SMP0074233); De Novo Triacylglycerol Biosynthesis TG(16:1(9Z)/16:1(9Z)/20:3(8Z,11Z,14Z)) (SMP0074234); De Novo Triacylglycerol Biosynthesis TG(16:1(9Z)/16:1(9Z)/20:4(5Z,8Z,11Z,14Z)) (SMP0074235); De Novo Triacylglycerol Biosynthesis TG(16:1(9Z)/16:1(9Z)/20:4(8Z,11Z,14Z,17Z)) (SMP0074236); De Novo Triacylglycerol Biosynthesis TG(16:1(9Z)/16:1(9Z)/20:5(5Z,8Z,11Z,14Z,17Z)) (SMP0074237); De Novo Triacylglycerol Biosynthesis TG(16:1(9Z)/16:1(9Z)/22:0) (SMP0074238); De Novo Triacylglycerol Biosynthesis TG(16:1(9Z)/16:1(9Z)/22:1(13Z)) (SMP0074239); De Novo Triacylglycerol Biosynthesis TG(16:1(9Z)/16:1(9Z)/22:2(13Z,16Z)) (SMP0074240); De Novo Triacylglycerol Biosynthesis TG(16:1(9Z)/16:1(9Z)/22:4(7Z,10Z,13Z,16Z)) (SMP0074241); De Novo Triacylglycerol Biosynthesis TG(16:1(9Z)/16:1(9Z)/22:5(4Z,7Z,10Z,13Z,16Z)) (SMP0074242); De Novo Triacylglycerol Biosynthesis TG(16:1(9Z)/16:1(9Z)/22:5(7Z,10Z,13Z,16Z,19Z)) (SMP0074243); De Novo Triacylglycerol Biosynthesis TG(16:1(9Z)/16:1(9Z)/22:6(4Z,7Z,10Z,13Z,16Z,19Z)) (SMP0074244); De Novo Triacylglycerol Biosynthesis TG(16:1(9Z)/16:1(9Z)/24:0) (SMP0074245); De Novo Triacylglycerol Biosynthesis TG(16:1(9Z)/16:1(9Z)/24:1(15Z)) (SMP0074246); De Novo Triacylglycerol Biosynthesis TG(16:1(9Z)/18:0/18:0) (SMP0074247); De Novo Triacylglycerol Biosynthesis TG(16:1(9Z)/18:0/18:1(11Z)) (SMP0074248); De Novo Triacylglycerol Biosynthesis TG(16:1(9Z)/18:0/18:1(9Z)) (SMP0074249); De Novo Triacylglycerol Biosynthesis TG(16:1(9Z)/18:0/18:2(9Z,12Z)) (SMP0074250); De Novo Triacylglycerol Biosynthesis TG(16:1(9Z)/18:0/18:3(6Z,9Z,12Z)) (SMP0074251); De Novo Triacylglycerol Biosynthesis TG(16:1(9Z)/18:0/18:3(9Z,12Z,15Z)) (SMP0074252); De Novo Triacylglycerol Biosynthesis TG(16:1(9Z)/18:0/18:4(6Z,9Z,12Z,15Z)) (SMP0074253); De Novo Triacylglycerol Biosynthesis TG(16:1(9Z)/18:0/20:0) (SMP0074254); De Novo Triacylglycerol Biosynthesis TG(16:1(9Z)/18:0/20:1(11Z)) (SMP0074255); De Novo Triacylglycerol Biosynthesis TG(16:1(9Z)/18:0/20:2(11Z,14Z)) (SMP0074256); De Novo Triacylglycerol Biosynthesis TG(16:1(9Z)/18:0/20:3(5Z,8Z,11Z)) (SMP0074257); De Novo Triacylglycerol Biosynthesis TG(16:1(9Z)/18:0/20:3(8Z,11Z,14Z)) (SMP0074258); De Novo Triacylglycerol Biosynthesis TG(16:1(9Z)/18:0/20:4(5Z,8Z,11Z,14Z)) (SMP0074259); De Novo Triacylglycerol Biosynthesis TG(16:1(9Z)/18:0/20:4(8Z,11Z,14Z,17Z)) (SMP0074260); De Novo Triacylglycerol Biosynthesis TG(16:1(9Z)/18:0/20:5(5Z,8Z,11Z,14Z,17Z)) (SMP0074261); De Novo Triacylglycerol Biosynthesis TG(16:1(9Z)/18:0/22:0) (SMP0074262); De Novo Triacylglycerol Biosynthesis TG(16:1(9Z)/18:0/22:1(13Z)) (SMP0074263); De Novo Triacylglycerol Biosynthesis TG(16:1(9Z)/18:0/22:2(13Z,16Z)) (SMP0074264); De Novo Triacylglycerol Biosynthesis TG(16:1(9Z)/18:0/22:4(7Z,10Z,13Z,16Z)) (SMP0074265); De Novo Triacylglycerol Biosynthesis TG(16:1(9Z)/18:0/22:5(4Z,7Z,10Z,13Z,16Z)) (SMP0074266); De Novo Triacylglycerol Biosynthesis TG(16:1(9Z)/18:0/22:5(7Z,10Z,13Z,16Z,19Z)) (SMP0074267); De Novo Triacylglycerol Biosynthesis TG(16:1(9Z)/18:0/22:6(4Z,7Z,10Z,13Z,16Z,19Z)) (SMP0074268); De Novo Triacylglycerol Biosynthesis TG(16:1(9Z)/18:0/24:0) (SMP0074269); De Novo Triacylglycerol Biosynthesis TG(16:1(9Z)/18:0/24:1(15Z)) (SMP0074270); De Novo Triacylglycerol Biosynthesis TG(16:1(9Z)/18:1(11Z)/18:1(11Z)) (SMP0074271); De Novo Triacylglycerol Biosynthesis TG(16:1(9Z)/18:1(11Z)/18:1(9Z)) (SMP0074272); De Novo Triacylglycerol Biosynthesis TG(16:1(9Z)/18:1(11Z)/18:2(9Z,12Z)) (SMP0074273); De Novo Triacylglycerol Biosynthesis TG(16:1(9Z)/18:1(11Z)/18:3(6Z,9Z,12Z)) (SMP0074274); De Novo Triacylglycerol Biosynthesis TG(16:1(9Z)/18:1(11Z)/18:3(9Z,12Z,15Z)) (SMP0074275); De Novo Triacylglycerol Biosynthesis TG(16:1(9Z)/18:1(11Z)/18:4(6Z,9Z,12Z,15Z)) (SMP0074276); De Novo Triacylglycerol Biosynthesis TG(16:1(9Z)/18:1(11Z)/20:0) (SMP0074277); De Novo Triacylglycerol Biosynthesis TG(16:1(9Z)/18:1(11Z)/20:1(11Z)) (SMP0074278); De Novo Triacylglycerol Biosynthesis TG(16:1(9Z)/18:1(11Z)/20:2(11Z,14Z)) (SMP0074279); De Novo Triacylglycerol Biosynthesis TG(16:1(9Z)/18:1(11Z)/20:3(5Z,8Z,11Z)) (SMP0074280); De Novo Triacylglycerol Biosynthesis TG(16:1(9Z)/18:1(11Z)/20:3(8Z,11Z,14Z)) (SMP0074281); De Novo Triacylglycerol Biosynthesis TG(16:1(9Z)/18:1(11Z)/20:4(5Z,8Z,11Z,14Z)) (SMP0074282); De Novo Triacylglycerol Biosynthesis TG(16:1(9Z)/18:1(11Z)/20:4(8Z,11Z,14Z,17Z)) (SMP0074283); De Novo Triacylglycerol Biosynthesis TG(16:1(9Z)/18:1(11Z)/20:5(5Z,8Z,11Z,14Z,17Z)) (SMP0074284); De Novo Triacylglycerol Biosynthesis TG(16:1(9Z)/18:1(11Z)/22:0) (SMP0074285); De Novo Triacylglycerol Biosynthesis TG(16:1(9Z)/18:1(11Z)/22:1(13Z)) (SMP0074286); De Novo Triacylglycerol Biosynthesis TG(16:1(9Z)/18:1(11Z)/22:2(13Z,16Z)) (SMP0074287); De Novo Triacylglycerol Biosynthesis TG(16:1(9Z)/18:1(11Z)/22:4(7Z,10Z,13Z,16Z)) (SMP0074288); De Novo Triacylglycerol Biosynthesis TG(16:1(9Z)/18:1(11Z)/22:5(4Z,7Z,10Z,13Z,16Z)) (SMP0074289); De Novo Triacylglycerol Biosynthesis TG(16:1(9Z)/18:1(11Z)/22:5(7Z,10Z,13Z,16Z,19Z)) (SMP0074290); De Novo Triacylglycerol Biosynthesis TG(16:1(9Z)/18:1(11Z)/22:6(4Z,7Z,10Z,13Z,16Z,19Z)) (SMP0074291); De Novo Triacylglycerol Biosynthesis TG(16:1(9Z)/18:1(11Z)/24:0) (SMP0074292); De Novo Triacylglycerol Biosynthesis TG(16:1(9Z)/18:1(11Z)/24:1(15Z)) (SMP0074293); De Novo Triacylglycerol Biosynthesis TG(16:1(9Z)/18:1(9Z)/18:1(9Z)) (SMP0074294); De Novo Triacylglycerol Biosynthesis TG(16:1(9Z)/18:1(9Z)/18:2(9Z,12Z)) (SMP0074295); De Novo Triacylglycerol Biosynthesis TG(16:1(9Z)/18:1(9Z)/18:3(6Z,9Z,12Z)) (SMP0074296); De Novo Triacylglycerol Biosynthesis TG(16:1(9Z)/18:1(9Z)/18:3(9Z,12Z,15Z)) (SMP0074297); De Novo Triacylglycerol Biosynthesis TG(16:1(9Z)/18:1(9Z)/18:4(6Z,9Z,12Z,15Z)) (SMP0074298); De Novo Triacylglycerol Biosynthesis TG(16:1(9Z)/18:1(9Z)/20:0) (SMP0074299); De Novo Triacylglycerol Biosynthesis TG(16:1(9Z)/18:1(9Z)/20:1(11Z)) (SMP0074300); De Novo Triacylglycerol Biosynthesis TG(16:1(9Z)/18:1(9Z)/20:2(11Z,14Z)) (SMP0074301); De Novo Triacylglycerol Biosynthesis TG(16:1(9Z)/18:1(9Z)/20:3(5Z,8Z,11Z)) (SMP0074302); De Novo Triacylglycerol Biosynthesis TG(16:1(9Z)/18:1(9Z)/20:3(8Z,11Z,14Z)) (SMP0074303); De Novo Triacylglycerol Biosynthesis TG(16:1(9Z)/18:1(9Z)/20:4(5Z,8Z,11Z,14Z)) (SMP0074304); De Novo Triacylglycerol Biosynthesis TG(16:1(9Z)/18:1(9Z)/20:4(8Z,11Z,14Z,17Z)) (SMP0074305); De Novo Triacylglycerol Biosynthesis TG(16:1(9Z)/18:1(9Z)/20:5(5Z,8Z,11Z,14Z,17Z)) (SMP0074306); De Novo Triacylglycerol Biosynthesis TG(16:1(9Z)/18:1(9Z)/22:0) (SMP0074307); De Novo Triacylglycerol Biosynthesis TG(16:1(9Z)/18:1(9Z)/22:1(13Z)) (SMP0074308); De Novo Triacylglycerol Biosynthesis TG(16:1(9Z)/18:1(9Z)/22:2(13Z,16Z)) (SMP0074309); De Novo Triacylglycerol Biosynthesis TG(16:1(9Z)/18:1(9Z)/22:4(7Z,10Z,13Z,16Z)) (SMP0074310); De Novo Triacylglycerol Biosynthesis TG(16:1(9Z)/18:1(9Z)/22:5(4Z,7Z,10Z,13Z,16Z)) (SMP0074311); De Novo Triacylglycerol Biosynthesis TG(16:1(9Z)/18:1(9Z)/22:5(7Z,10Z,13Z,16Z,19Z)) (SMP0074312); De Novo Triacylglycerol Biosynthesis TG(16:1(9Z)/18:1(9Z)/22:6(4Z,7Z,10Z,13Z,16Z,19Z)) (SMP0074313); De Novo Triacylglycerol Biosynthesis TG(16:1(9Z)/18:1(9Z)/24:0) (SMP0074314); De Novo Triacylglycerol Biosynthesis TG(16:1(9Z)/18:1(9Z)/24:1(15Z)) (SMP0074315); De Novo Triacylglycerol Biosynthesis TG(16:1(9Z)/18:2(9Z,12Z)/18:2(9Z,12Z)) (SMP0074316); De Novo Triacylglycerol Biosynthesis TG(16:1(9Z)/18:2(9Z,12Z)/18:3(6Z,9Z,12Z)) (SMP0074317); De Novo Triacylglycerol Biosynthesis TG(16:1(9Z)/18:2(9Z,12Z)/18:3(9Z,12Z,15Z)) (SMP0074318); De Novo Triacylglycerol Biosynthesis TG(16:1(9Z)/18:2(9Z,12Z)/18:4(6Z,9Z,12Z,15Z)) (SMP0074319); De Novo Triacylglycerol Biosynthesis TG(16:1(9Z)/18:2(9Z,12Z)/20:0) (SMP0074320); De Novo Triacylglycerol Biosynthesis TG(16:1(9Z)/18:2(9Z,12Z)/20:1(11Z)) (SMP0074321); De Novo Triacylglycerol Biosynthesis TG(16:1(9Z)/18:2(9Z,12Z)/20:2(11Z,14Z)) (SMP0074322); De Novo Triacylglycerol Biosynthesis TG(16:1(9Z)/18:2(9Z,12Z)/20:3(5Z,8Z,11Z)) (SMP0074323); De Novo Triacylglycerol Biosynthesis TG(16:1(9Z)/18:2(9Z,12Z)/20:3(8Z,11Z,14Z)) (SMP0074324); De Novo Triacylglycerol Biosynthesis TG(16:1(9Z)/18:2(9Z,12Z)/20:4(5Z,8Z,11Z,14Z)) (SMP0074325); De Novo Triacylglycerol Biosynthesis TG(16:1(9Z)/18:2(9Z,12Z)/20:4(8Z,11Z,14Z,17Z)) (SMP0074326); De Novo Triacylglycerol Biosynthesis TG(16:1(9Z)/18:2(9Z,12Z)/20:5(5Z,8Z,11Z,14Z,17Z)) (SMP0074327); De Novo Triacylglycerol Biosynthesis TG(16:1(9Z)/18:2(9Z,12Z)/22:0) (SMP0074328); De Novo Triacylglycerol Biosynthesis TG(16:1(9Z)/18:2(9Z,12Z)/22:1(13Z)) (SMP0074329); De Novo Triacylglycerol Biosynthesis TG(16:1(9Z)/18:2(9Z,12Z)/22:2(13Z,16Z)) (SMP0074330); De Novo Triacylglycerol Biosynthesis TG(16:1(9Z)/18:2(9Z,12Z)/22:4(7Z,10Z,13Z,16Z)) (SMP0074331); De Novo Triacylglycerol Biosynthesis TG(16:1(9Z)/18:2(9Z,12Z)/22:5(4Z,7Z,10Z,13Z,16Z)) (SMP0074332); De Novo Triacylglycerol Biosynthesis TG(16:1(9Z)/18:2(9Z,12Z)/22:5(7Z,10Z,13Z,16Z,19Z)) (SMP0074333); De Novo Triacylglycerol Biosynthesis TG(16:1(9Z)/18:2(9Z,12Z)/22:6(4Z,7Z,10Z,13Z,16Z,19Z)) (SMP0074334); De Novo Triacylglycerol Biosynthesis TG(16:1(9Z)/18:2(9Z,12Z)/24:0) (SMP0074335); De Novo Triacylglycerol Biosynthesis TG(16:1(9Z)/18:2(9Z,12Z)/24:1(15Z)) (SMP0074336); De Novo Triacylglycerol Biosynthesis TG(16:1(9Z)/18:3(6Z,9Z,12Z)/18:3(6Z,9Z,12Z)) (SMP0074337); De Novo Triacylglycerol Biosynthesis TG(16:1(9Z)/18:3(6Z,9Z,12Z)/18:3(9Z,12Z,15Z)) (SMP0074338); De Novo Triacylglycerol Biosynthesis TG(16:1(9Z)/18:3(6Z,9Z,12Z)/18:4(6Z,9Z,12Z,15Z)) (SMP0074339); De Novo Triacylglycerol Biosynthesis TG(16:1(9Z)/18:3(6Z,9Z,12Z)/20:0) (SMP0074340); De Novo Triacylglycerol Biosynthesis TG(16:1(9Z)/18:3(6Z,9Z,12Z)/20:1(11Z)) (SMP0074341); De Novo Triacylglycerol Biosynthesis TG(16:1(9Z)/18:3(6Z,9Z,12Z)/20:2(11Z,14Z)) (SMP0074342); De Novo Triacylglycerol Biosynthesis TG(16:1(9Z)/18:3(6Z,9Z,12Z)/20:3(5Z,8Z,11Z)) (SMP0074343); De Novo Triacylglycerol Biosynthesis TG(16:1(9Z)/18:3(6Z,9Z,12Z)/20:3(8Z,11Z,14Z)) (SMP0074344); De Novo Triacylglycerol Biosynthesis TG(16:1(9Z)/18:3(6Z,9Z,12Z)/20:4(5Z,8Z,11Z,14Z)) (SMP0074345); De Novo Triacylglycerol Biosynthesis TG(16:1(9Z)/18:3(6Z,9Z,12Z)/20:4(8Z,11Z,14Z,17Z)) (SMP0074346); De Novo Triacylglycerol Biosynthesis TG(16:1(9Z)/18:3(6Z,9Z,12Z)/20:5(5Z,8Z,11Z,14Z,17Z)) (SMP0074347); De Novo Triacylglycerol Biosynthesis TG(16:1(9Z)/18:3(6Z,9Z,12Z)/22:0) (SMP0074348); De Novo Triacylglycerol Biosynthesis TG(16:1(9Z)/18:3(6Z,9Z,12Z)/22:1(13Z)) (SMP0074349); De Novo Triacylglycerol Biosynthesis TG(16:1(9Z)/18:3(6Z,9Z,12Z)/22:2(13Z,16Z)) (SMP0074350); De Novo Triacylglycerol Biosynthesis TG(16:1(9Z)/18:3(6Z,9Z,12Z)/22:4(7Z,10Z,13Z,16Z)) (SMP0074351); De Novo Triacylglycerol Biosynthesis TG(16:1(9Z)/18:3(6Z,9Z,12Z)/22:5(4Z,7Z,10Z,13Z,16Z)) (SMP0074352); De Novo Triacylglycerol Biosynthesis TG(16:1(9Z)/18:3(6Z,9Z,12Z)/22:5(7Z,10Z,13Z,16Z,19Z)) (SMP0074353); De Novo Triacylglycerol Biosynthesis TG(16:1(9Z)/18:3(6Z,9Z,12Z)/22:6(4Z,7Z,10Z,13Z,16Z,19Z)) (SMP0074354); De Novo Triacylglycerol Biosynthesis TG(16:1(9Z)/18:3(6Z,9Z,12Z)/24:0) (SMP0074355); De Novo Triacylglycerol Biosynthesis TG(16:1(9Z)/18:3(6Z,9Z,12Z)/24:1(15Z)) (SMP0074356); De Novo Triacylglycerol Biosynthesis TG(16:1(9Z)/18:3(9Z,12Z,15Z)/18:3(9Z,12Z,15Z)) (SMP0074357); De Novo Triacylglycerol Biosynthesis TG(16:1(9Z)/18:3(9Z,12Z,15Z)/18:4(6Z,9Z,12Z,15Z)) (SMP0074358); De Novo Triacylglycerol Biosynthesis TG(16:1(9Z)/18:3(9Z,12Z,15Z)/20:0) (SMP0074359); De Novo Triacylglycerol Biosynthesis TG(16:1(9Z)/18:3(9Z,12Z,15Z)/20:1(11Z)) (SMP0074360); De Novo Triacylglycerol Biosynthesis TG(16:1(9Z)/18:3(9Z,12Z,15Z)/20:2(11Z,14Z)) (SMP0074361); De Novo Triacylglycerol Biosynthesis TG(16:1(9Z)/18:3(9Z,12Z,15Z)/20:3(5Z,8Z,11Z)) (SMP0074362); De Novo Triacylglycerol Biosynthesis TG(16:1(9Z)/18:3(9Z,12Z,15Z)/20:3(8Z,11Z,14Z)) (SMP0074363); De Novo Triacylglycerol Biosynthesis TG(16:1(9Z)/18:3(9Z,12Z,15Z)/20:4(5Z,8Z,11Z,14Z)) (SMP0074364); De Novo Triacylglycerol Biosynthesis TG(16:1(9Z)/18:3(9Z,12Z,15Z)/20:4(8Z,11Z,14Z,17Z)) (SMP0074365); De Novo Triacylglycerol Biosynthesis TG(16:1(9Z)/18:3(9Z,12Z,15Z)/20:5(5Z,8Z,11Z,14Z,17Z)) (SMP0074366); De Novo Triacylglycerol Biosynthesis TG(16:1(9Z)/18:3(9Z,12Z,15Z)/22:0) (SMP0074367); De Novo Triacylglycerol Biosynthesis TG(16:1(9Z)/18:3(9Z,12Z,15Z)/22:1(13Z)) (SMP0074368); De Novo Triacylglycerol Biosynthesis TG(16:1(9Z)/18:3(9Z,12Z,15Z)/22:2(13Z,16Z)) (SMP0074369); De Novo Triacylglycerol Biosynthesis TG(16:1(9Z)/18:3(9Z,12Z,15Z)/22:4(7Z,10Z,13Z,16Z)) (SMP0074370); De Novo Triacylglycerol Biosynthesis TG(16:1(9Z)/18:3(9Z,12Z,15Z)/22:5(4Z,7Z,10Z,13Z,16Z)) (SMP0074371); De Novo Triacylglycerol Biosynthesis TG(16:1(9Z)/18:3(9Z,12Z,15Z)/22:5(7Z,10Z,13Z,16Z,19Z)) (SMP0074372); De Novo Triacylglycerol Biosynthesis TG(16:1(9Z)/18:3(9Z,12Z,15Z)/22:6(4Z,7Z,10Z,13Z,16Z,19Z)) (SMP0074373); De Novo Triacylglycerol Biosynthesis TG(16:1(9Z)/18:3(9Z,12Z,15Z)/24:0) (SMP0074374); De Novo Triacylglycerol Biosynthesis TG(16:1(9Z)/18:3(9Z,12Z,15Z)/24:1(15Z)) (SMP0074375); De Novo Triacylglycerol Biosynthesis TG(16:1(9Z)/18:4(6Z,9Z,12Z,15Z)/18:4(6Z,9Z,12Z,15Z)) (SMP0074376); De Novo Triacylglycerol Biosynthesis TG(16:1(9Z)/18:4(6Z,9Z,12Z,15Z)/20:0) (SMP0074377); De Novo Triacylglycerol Biosynthesis TG(16:1(9Z)/18:4(6Z,9Z,12Z,15Z)/20:1(11Z)) (SMP0074378); De Novo Triacylglycerol Biosynthesis TG(16:1(9Z)/18:4(6Z,9Z,12Z,15Z)/20:2(11Z,14Z)) (SMP0074379); De Novo Triacylglycerol Biosynthesis TG(16:1(9Z)/18:4(6Z,9Z,12Z,15Z)/20:3(5Z,8Z,11Z)) (SMP0074380); De Novo Triacylglycerol Biosynthesis TG(16:1(9Z)/18:4(6Z,9Z,12Z,15Z)/20:3(8Z,11Z,14Z)) (SMP0074381); De Novo Triacylglycerol Biosynthesis TG(16:1(9Z)/18:4(6Z,9Z,12Z,15Z)/20:4(5Z,8Z,11Z,14Z)) (SMP0074382); De Novo Triacylglycerol Biosynthesis TG(16:1(9Z)/18:4(6Z,9Z,12Z,15Z)/20:4(8Z,11Z,14Z,17Z)) (SMP0074383); De Novo Triacylglycerol Biosynthesis TG(16:1(9Z)/18:4(6Z,9Z,12Z,15Z)/20:5(5Z,8Z,11Z,14Z,17Z)) (SMP0074384); De Novo Triacylglycerol Biosynthesis TG(16:1(9Z)/18:4(6Z,9Z,12Z,15Z)/22:0) (SMP0074385); De Novo Triacylglycerol Biosynthesis TG(16:1(9Z)/18:4(6Z,9Z,12Z,15Z)/22:1(13Z)) (SMP0074386); De Novo Triacylglycerol Biosynthesis TG(16:1(9Z)/18:4(6Z,9Z,12Z,15Z)/22:2(13Z,16Z)) (SMP0074387); De Novo Triacylglycerol Biosynthesis TG(16:1(9Z)/18:4(6Z,9Z,12Z,15Z)/22:4(7Z,10Z,13Z,16Z)) (SMP0074388); De Novo Triacylglycerol Biosynthesis TG(16:1(9Z)/18:4(6Z,9Z,12Z,15Z)/22:5(4Z,7Z,10Z,13Z,16Z)) (SMP0074389); De Novo Triacylglycerol Biosynthesis TG(16:1(9Z)/18:4(6Z,9Z,12Z,15Z)/22:5(7Z,10Z,13Z,16Z,19Z)) (SMP0074390); De Novo Triacylglycerol Biosynthesis TG(16:1(9Z)/18:4(6Z,9Z,12Z,15Z)/22:6(4Z,7Z,10Z,13Z,16Z,19Z)) (SMP0074391); De Novo Triacylglycerol Biosynthesis TG(16:1(9Z)/18:4(6Z,9Z,12Z,15Z)/24:0) (SMP0074392); De Novo Triacylglycerol Biosynthesis TG(16:1(9Z)/18:4(6Z,9Z,12Z,15Z)/24:1(15Z)) (SMP0074393); De Novo Triacylglycerol Biosynthesis TG(16:1(9Z)/20:0/20:0) (SMP0074394); De Novo Triacylglycerol Biosynthesis TG(16:1(9Z)/20:0/20:1(11Z)) (SMP0074395); De Novo Triacylglycerol Biosynthesis TG(16:1(9Z)/20:0/20:2(11Z,14Z)) (SMP0074396); De Novo Triacylglycerol Biosynthesis TG(16:1(9Z)/20:0/20:3(5Z,8Z,11Z)) (SMP0074397); De Novo Triacylglycerol Biosynthesis TG(16:1(9Z)/20:0/20:3(8Z,11Z,14Z)) (SMP0074398); De Novo Triacylglycerol Biosynthesis TG(16:1(9Z)/20:0/20:4(5Z,8Z,11Z,14Z)) (SMP0074399); De Novo Triacylglycerol Biosynthesis TG(16:1(9Z)/20:0/20:4(8Z,11Z,14Z,17Z)) (SMP0074400); De Novo Triacylglycerol Biosynthesis TG(16:1(9Z)/20:0/20:5(5Z,8Z,11Z,14Z,17Z)) (SMP0074401); De Novo Triacylglycerol Biosynthesis TG(16:1(9Z)/20:0/22:0) (SMP0074402); De Novo Triacylglycerol Biosynthesis TG(16:1(9Z)/20:0/22:1(13Z)) (SMP0074403); De Novo Triacylglycerol Biosynthesis TG(16:1(9Z)/20:0/22:2(13Z,16Z)) (SMP0074404); De Novo Triacylglycerol Biosynthesis TG(16:1(9Z)/20:0/22:4(7Z,10Z,13Z,16Z)) (SMP0074405); De Novo Triacylglycerol Biosynthesis TG(16:1(9Z)/20:0/22:5(4Z,7Z,10Z,13Z,16Z)) (SMP0074406); De Novo Triacylglycerol Biosynthesis TG(16:1(9Z)/20:0/22:5(7Z,10Z,13Z,16Z,19Z)) (SMP0074407); De Novo Triacylglycerol Biosynthesis TG(16:1(9Z)/20:0/22:6(4Z,7Z,10Z,13Z,16Z,19Z)) (SMP0074408); De Novo Triacylglycerol Biosynthesis TG(16:1(9Z)/20:0/24:0) (SMP0074409); De Novo Triacylglycerol Biosynthesis TG(16:1(9Z)/20:0/24:1(15Z)) (SMP0074410); De Novo Triacylglycerol Biosynthesis TG(16:1(9Z)/20:1(11Z)/20:1(11Z)) (SMP0074411); De Novo Triacylglycerol Biosynthesis TG(16:1(9Z)/20:1(11Z)/20:2(11Z,14Z)) (SMP0074412); De Novo Triacylglycerol Biosynthesis TG(16:1(9Z)/20:1(11Z)/20:3(5Z,8Z,11Z)) (SMP0074413); De Novo Triacylglycerol Biosynthesis TG(16:1(9Z)/20:1(11Z)/20:3(8Z,11Z,14Z)) (SMP0074414); De Novo Triacylglycerol Biosynthesis TG(16:1(9Z)/20:1(11Z)/20:4(5Z,8Z,11Z,14Z)) (SMP0074415); De Novo Triacylglycerol Biosynthesis TG(16:1(9Z)/20:1(11Z)/20:4(8Z,11Z,14Z,17Z)) (SMP0074416); De Novo Triacylglycerol Biosynthesis TG(16:1(9Z)/20:1(11Z)/20:5(5Z,8Z,11Z,14Z,17Z)) (SMP0074417); De Novo Triacylglycerol Biosynthesis TG(16:1(9Z)/20:1(11Z)/22:0) (SMP0074418); De Novo Triacylglycerol Biosynthesis TG(16:1(9Z)/20:1(11Z)/22:1(13Z)) (SMP0074419); De Novo Triacylglycerol Biosynthesis TG(16:1(9Z)/20:1(11Z)/22:2(13Z,16Z)) (SMP0074420); De Novo Triacylglycerol Biosynthesis TG(16:1(9Z)/20:1(11Z)/22:4(7Z,10Z,13Z,16Z)) (SMP0074421); De Novo Triacylglycerol Biosynthesis TG(16:1(9Z)/20:1(11Z)/22:5(4Z,7Z,10Z,13Z,16Z)) (SMP0074422); De Novo Triacylglycerol Biosynthesis TG(16:1(9Z)/20:1(11Z)/22:5(7Z,10Z,13Z,16Z,19Z)) (SMP0074423); De Novo Triacylglycerol Biosynthesis TG(16:1(9Z)/20:1(11Z)/22:6(4Z,7Z,10Z,13Z,16Z,19Z)) (SMP0074424); De Novo Triacylglycerol Biosynthesis TG(16:1(9Z)/20:1(11Z)/24:0) (SMP0074425); De Novo Triacylglycerol Biosynthesis TG(16:1(9Z)/20:1(11Z)/24:1(15Z)) (SMP0074426); De Novo Triacylglycerol Biosynthesis TG(16:1(9Z)/20:2(11Z,14Z)/20:2(11Z,14Z)) (SMP0074427); De Novo Triacylglycerol Biosynthesis TG(16:1(9Z)/20:2(11Z,14Z)/20:3(5Z,8Z,11Z)) (SMP0074428); De Novo Triacylglycerol Biosynthesis TG(16:1(9Z)/20:2(11Z,14Z)/20:3(8Z,11Z,14Z)) (SMP0074429); De Novo Triacylglycerol Biosynthesis TG(16:1(9Z)/20:2(11Z,14Z)/20:4(5Z,8Z,11Z,14Z)) (SMP0074430); De Novo Triacylglycerol Biosynthesis TG(16:1(9Z)/20:2(11Z,14Z)/20:4(8Z,11Z,14Z,17Z)) (SMP0074431); De Novo Triacylglycerol Biosynthesis TG(16:1(9Z)/20:2(11Z,14Z)/20:5(5Z,8Z,11Z,14Z,17Z)) (SMP0074432); De Novo Triacylglycerol Biosynthesis TG(16:1(9Z)/20:2(11Z,14Z)/22:0) (SMP0074433); De Novo Triacylglycerol Biosynthesis TG(16:1(9Z)/20:2(11Z,14Z)/22:1(13Z)) (SMP0074434); De Novo Triacylglycerol Biosynthesis TG(16:1(9Z)/20:2(11Z,14Z)/22:2(13Z,16Z)) (SMP0074435); De Novo Triacylglycerol Biosynthesis TG(16:1(9Z)/20:2(11Z,14Z)/22:4(7Z,10Z,13Z,16Z)) (SMP0074436); De Novo Triacylglycerol Biosynthesis TG(16:1(9Z)/20:2(11Z,14Z)/22:5(4Z,7Z,10Z,13Z,16Z)) (SMP0074437); De Novo Triacylglycerol Biosynthesis TG(16:1(9Z)/20:2(11Z,14Z)/22:5(7Z,10Z,13Z,16Z,19Z)) (SMP0074438); De Novo Triacylglycerol Biosynthesis TG(16:1(9Z)/20:2(11Z,14Z)/22:6(4Z,7Z,10Z,13Z,16Z,19Z)) (SMP0074439); De Novo Triacylglycerol Biosynthesis TG(16:1(9Z)/20:2(11Z,14Z)/24:0) (SMP0074440); De Novo Triacylglycerol Biosynthesis TG(16:1(9Z)/20:2(11Z,14Z)/24:1(15Z)) (SMP0074441); De Novo Triacylglycerol Biosynthesis TG(16:1(9Z)/20:3(5Z,8Z,11Z)/20:3(5Z,8Z,11Z)) (SMP0074442); De Novo Triacylglycerol Biosynthesis TG(16:1(9Z)/20:3(5Z,8Z,11Z)/20:3(8Z,11Z,14Z)) (SMP0074443); De Novo Triacylglycerol Biosynthesis TG(16:1(9Z)/20:3(5Z,8Z,11Z)/20:4(5Z,8Z,11Z,14Z)) (SMP0074444); De Novo Triacylglycerol Biosynthesis TG(16:1(9Z)/20:3(5Z,8Z,11Z)/20:4(8Z,11Z,14Z,17Z)) (SMP0074445); De Novo Triacylglycerol Biosynthesis TG(16:1(9Z)/20:3(5Z,8Z,11Z)/20:5(5Z,8Z,11Z,14Z,17Z)) (SMP0074446); De Novo Triacylglycerol Biosynthesis TG(16:1(9Z)/20:3(5Z,8Z,11Z)/22:0) (SMP0074447); De Novo Triacylglycerol Biosynthesis TG(16:1(9Z)/20:3(5Z,8Z,11Z)/22:1(13Z)) (SMP0074448); De Novo Triacylglycerol Biosynthesis TG(16:1(9Z)/20:3(5Z,8Z,11Z)/22:2(13Z,16Z)) (SMP0074449); De Novo Triacylglycerol Biosynthesis TG(16:1(9Z)/20:3(5Z,8Z,11Z)/22:4(7Z,10Z,13Z,16Z)) (SMP0074450); De Novo Triacylglycerol Biosynthesis TG(16:1(9Z)/20:3(5Z,8Z,11Z)/22:5(4Z,7Z,10Z,13Z,16Z)) (SMP0074451); De Novo Triacylglycerol Biosynthesis TG(16:1(9Z)/20:3(5Z,8Z,11Z)/22:5(7Z,10Z,13Z,16Z,19Z)) (SMP0074452); De Novo Triacylglycerol Biosynthesis TG(16:1(9Z)/20:3(5Z,8Z,11Z)/22:6(4Z,7Z,10Z,13Z,16Z,19Z)) (SMP0074453); De Novo Triacylglycerol Biosynthesis TG(16:1(9Z)/20:3(5Z,8Z,11Z)/24:0) (SMP0074454); De Novo Triacylglycerol Biosynthesis TG(16:1(9Z)/20:3(5Z,8Z,11Z)/24:1(15Z)) (SMP0074455); De Novo Triacylglycerol Biosynthesis TG(16:1(9Z)/20:3(8Z,11Z,14Z)/20:3(8Z,11Z,14Z)) (SMP0074456); De Novo Triacylglycerol Biosynthesis TG(16:1(9Z)/20:3(8Z,11Z,14Z)/20:4(5Z,8Z,11Z,14Z)) (SMP0074457); De Novo Triacylglycerol Biosynthesis TG(16:1(9Z)/20:3(8Z,11Z,14Z)/20:4(8Z,11Z,14Z,17Z)) (SMP0074458); De Novo Triacylglycerol Biosynthesis TG(16:1(9Z)/20:3(8Z,11Z,14Z)/20:5(5Z,8Z,11Z,14Z,17Z)) (SMP0074459); De Novo Triacylglycerol Biosynthesis TG(16:1(9Z)/20:3(8Z,11Z,14Z)/22:0) (SMP0074460); De Novo Triacylglycerol Biosynthesis TG(16:1(9Z)/20:3(8Z,11Z,14Z)/22:1(13Z)) (SMP0074461); De Novo Triacylglycerol Biosynthesis TG(16:1(9Z)/20:3(8Z,11Z,14Z)/22:2(13Z,16Z)) (SMP0074462); De Novo Triacylglycerol Biosynthesis TG(16:1(9Z)/20:3(8Z,11Z,14Z)/22:4(7Z,10Z,13Z,16Z)) (SMP0074463); De Novo Triacylglycerol Biosynthesis TG(16:1(9Z)/20:3(8Z,11Z,14Z)/22:5(4Z,7Z,10Z,13Z,16Z)) (SMP0074464); De Novo Triacylglycerol Biosynthesis TG(16:1(9Z)/20:3(8Z,11Z,14Z)/22:5(7Z,10Z,13Z,16Z,19Z)) (SMP0074465); De Novo Triacylglycerol Biosynthesis TG(16:1(9Z)/20:3(8Z,11Z,14Z)/22:6(4Z,7Z,10Z,13Z,16Z,19Z)) (SMP0074466)

Protein: Dihydroxyacetone phosphate acyltransferase (gene GNPAT, UniProt A4IF87, BMDBP00212) (part 24 of 47)